hsa-miR-642b-5p
Homo sapiens, miRTarBase

Content: experimentally tested microRNA to target interactions; genes are those of the organism named

Weak evidence from HITS-CLIP, PMID 19536157 (7):
- LY6G6D (lymphocyte antigen 6 family member G6D)
- LY6G6F (lymphocyte antigen 6 family member G6F)
- NCS1 (neuronal calcium sensor 1)
- STX6 (syntaxin 6)
- TRIM66 (tripartite motif containing 66)
- WDR37 (WD repeat domain 37)
- ZNF79 (zinc finger protein 79)

Weak evidence from HITS-CLIP, PMID 21572407 (1):
IGF2BP1

Weak evidence from HITS-CLIP, PMID 23313552 (1):
IPO9

Weak evidence from HITS-CLIP, PMID 23824327 (13):
DPF2, LZTR1, C14orf180, NPTX1, ZDHHC5, ARF1, ABCC12, DUSP10, SECISBP2, CACNA1A, SHOX2, PALM2AKAP2, VPS8

Weak evidence from HITS-CLIP, PMID 27418678 (1):
TTL

Weak evidence from PAR-CLIP, PMID 20371350 (4):
ARL6IP1 KRAS SLC35G1 XKR4

Weak evidence from PAR-CLIP, PMID 21572407 (3):
ALG1 HOXC8 RAP1B

Weak evidence from PAR-CLIP, PMID 22012620 (3):
ADAT2 ZFHX3 PSAT1

Weak evidence from PAR-CLIP, PMID 22100165 (1):
- SH3BP5L (SH3 binding domain protein 5 like)

Weak evidence from PAR-CLIP, PMID 23592263 (4):
IL38, SORCS2, VMA22, ZDHHC20

Weak evidence from PAR-CLIP, PMID 23708386 (1):
- ZNF865 (zinc finger protein 865)

Weak evidence from PAR-CLIP, PMID 24398324 (2):
BTG2, ZNF385A

Weak evidence from PAR-CLIP, PMID 26701625 (5):
- BCL9L (BCL9 like)
- P4HB (prolyl 4-hydroxylase subunit beta)
- RELA (RELA proto-oncogene, NF-kB subunit)
- AGAP1 (ArfGAP with GTPase domain, ankyrin repeat and PH domain 1)
- NAB2 (NGFI-A binding protein 2)

Weak evidence from PAR-CLIP, PMID 27292025 (1):
NEURL4
